Subunit: CAPN3
Organism: Homo sapiens

Complexes listed under this subunit:
1. CAPN3 x3 [PDB; PDB:6bdt, PDB:4okh, PDB:6bgp, PDB:6bjd, PDB:6bkj]